RHEA:73355: beta-alanyl-[peptidyl-carrier protein] + histamine = carcinine + holo-[peptidyl-carrier protein] + H(+)

Left side:
- beta-alanyl-[peptidyl-carrier protein]: GENERIC:18218; reactive part O-[S-(beta-alanyl)pantetheine-4'-phosphoryl]-L-serine residue (CHEBI:192796)
- histamine [histaminium]: CHEBI:58432; formula C5H10N3, charge 1; SMILES [NH3+]CCc1c[nH]cn1
Right side:
- carcinine [carcininium]: CHEBI:192797; formula C8H15N4O, charge 1; SMILES [NH3+]CCC(=O)NCCc1c[nH]cn1
- holo-[peptidyl-carrier protein]: GENERIC:11480; reactive part O-(pantetheine-4'-phosphoryl)-L-serine residue (CHEBI:64479)
- H(+) [hydron]: CHEBI:15378; formula H, charge 1; SMILES [H+]
Reaction SMILES (left to right): *N[C@@H](COP(=O)([O-])OCC(C)(C)[C@@H](O)C(=O)NCCC(=O)NCCSC(=O)CC[NH3+])C(*)=O.[NH3+]CCC1=CNC=N1>>[NH3+]CCC(=O)NCCC1=CNC=N1.*N[C@@H](COP(=O)([O-])OCC(C)(C)[C@@H](O)C(=O)NCCC(=O)NCCS)C(*)=O.[H+]
Status: approved, chemically balanced.
Comment: RHEA:73355 part of RHEA:73351

Enzymes curated in Swiss-Prot (1 proteins, 1 organisms):
- Drosophila melanogaster (Fruit fly): e, Beta-alanyl-bioamine nonribosomal peptide synthetase ebony (Q9VDC6; experimental; PMID:12900414, PMID:25229196)

Literature: PMID:30705105, PMID:25229196
